Type: metabolite

Targets:
- GPR63 [GPR63] (agonist, full agonist; pEC50 6.2; human; PMID 12618218)
- S1P4 receptor [S1PR4] (agonist; pIC50 8.0; human; PMID 12270137)

Ligand: dihydrosphingosine 1-phosphate